ANGPTL8: pathway-derived functional interactions
Reactome functional interaction network. Organism: Homo sapiens.

- ANGPTL8 acts on [activation] FURIN, GPIHBP1, LPL, PCSK6.
- ANGPTL8 is functionally linked, without direction, to [same complex, shared input] ANGPTL3.
- ANGPTL8 is functionally linked, without direction, to [same reaction] ANGPTL4.